MNXR204194: reaction in the MetaNetX namespace

Reaction: Isohexonic acid (MNXM1370429) = H(+) (MNXM1) + 2-dehydro-3-deoxy-D-gluconate (MNXM440) + H2O (WATER)
Mass and charge balanced.
Compounds:
- Isohexonic acid (MNXM1370429; chebi:192972), C6H12O7, charge 0, SMILES O=C(O)C(O)C(O)C(O)C(O)CO
- H(+) (MNXM1; mnx:PROTON), H, charge 1, SMILES [H+]
- 2-dehydro-3-deoxy-D-gluconate (MNXM440; chebi:57990), C6H9O6, charge -1, SMILES O=C([O-])C(=O)C[C@H](O)[C@H](O)CO
- H2O (WATER; mnx:WATER), H2O, charge 0, SMILES [H]O[H]

The same reaction in each source database:
- VMH ALTRH: D-Altronate => Water + 2-Dehydro-3-deoxy-D-gluconate
- VMH MNNH: D-Mannonate => Water + 2-Dehydro-3-deoxy-D-gluconate
